IMP biosynthesis via salvage pathway in Staphylococcus epidermidis (strain ATCC 35984 / DSM 28319 / BCRC 17069 / CCUG 31568 / BM 3577 / RP62A)

Class: Purine metabolism

Sub-pathway: IMP from hypoxanthine
Step 1 of 1: Hypoxanthine-guanine phosphoribosyltransferase, gene hpt (SERP0149), UniProt Q5HRP4, EC 2.4.2.8
  hypoxanthine + 5-phospho-alpha-D-ribose 1-diphosphate => IMP + diphosphate [RHEA:17973]
  guanine + 5-phospho-alpha-D-ribose 1-diphosphate => GMP + diphosphate [RHEA:25424]
  Cofactors: Mg(2+)
  Location: Cytoplasm
  Evidence for the pathway: by similarity
